KLF6: innate immunity interactions
Curated in InnateDB. Organism: Homo sapiens.

KLF6 physically associates with CCL2 promoter (physical association; CCL2 RNA). chromatin immunoprecipitation assay, epithelial cell, colorectal cancer cell line, PMID 24634218
KLF6 physically associates with CXCL2 promoter (physical association; CXCL2 DNA). chromatin immunoprecipitation assay, epithelial cell, colorectal cancer cell line, PMID 24634218
KLF6 physically associates with IL8 promoter (physical association; IL8 DNA). chromatin immunoprecipitation assay, epithelial cell, colorectal cancer cell line, PMID 24634218
KLF6 physically associates with NFKBIA promoter (physical association; NFKBIA DNA). chromatin immunoprecipitation assay, epithelial cell, colorectal cancer cell line, PMID 24634218
KLF6 physically associates with RELA (physical association). anti bait coimmunoprecipitation, epithelial cell, embryonic kidney cell line, PMID 24634218